Lipid-anchor;Cytoplasmic side
Organism: Homo sapiens
Source: UniProt location, features

Members (133):
- ABHD17A, ABHD17B, ABHD17C, ARF1, BORCS5, CABP1, CABP2, CCNY, CDC42, CDK5R1, CDK5R2, CYB5R3, DIRAS1, DIRAS2, DIRAS3, DLG4, DNAJB2, DUSP15, EPB42, ERAS, FGR, GBP1, GNG10, GNG11, GNG12, GNG13, GNG2, GNG3, GNG4, GNG5, GNG5B, GNG7, GNG8, GNGT1, GNGT2, GPHN, HRAS, KRAS, LAMTOR1, LCK, MAP6, MIEN1, MRAS, NRAS, NUMA1, PALM, PDE6A, PDE6C, PEX19, PHKA1
- PHKA2, PHKB, PLD1, PLSCR1, PLSCR4, PRCD, PRMT8, RAB10, RAB11B, RAB12, RAB13, RAB14, RAB15, RAB17, RAB19, RAB1B, RAB1C, RAB20, RAB22A, RAB23, RAB25, RAB26, RAB28, RAB29, RAB2A, RAB2B, RAB30, RAB31, RAB32, RAB33A, RAB34, RAB35, RAB38, RAB39A, RAB39B, RAB3A, RAB3B, RAB3C, RAB3D, RAB40A, RAB40AL, RAB40B, RAB40C, RAB43, RAB44, RAB4B, RAB5A, RAB5B, RAB5C, RAB7B
- RAB8A, RAB8B, RAB9A, RAB9B, RAC1, RALA, RALB, RAP2A, RAP2B, RAP2C, RASD1, RASL10A, RASL10B, RBSN, RCVRN, RHEB, RHEBL1, RHOA, RHOC, RHOD, RHOF, RHOG, RHOH, RHOJ, RHOU, RHOV, RND1, RND2, RP2, RRAS, RRAS2, STOM, YKT6